MNXR187084: reaction in the MetaNetX namespace

Reaction: terpendole E (MNXM1100324) + 3 Reduced flavin (MNXM728242) + 3 O2 (MNXM735438) = terpendole B (MNXM1100801) + formate (MNXM39) + 3 Flavin (MNXM729101) + 4 H2O (WATER)
Not balanced or not checked.
Compounds:
- terpendole E (MNXM1100324; chebi:138863), C28H39NO3, charge 0, SMILES CC(C)(O)[C@@H]1C[C@@H](O)[C@]2(C)[C@H](CC[C@@]3(C)[C@H]2CC[C@H]2CC4=C(NC5=CC=CC=C54)[C@@]23C)O1
- Reduced flavin (MNXM728242; seedM:cpd21035), C12H11N4O2*, charge 0, SMILES [*]N1C2=CC(C)=C(C)C=C2NC2C(=O)NC(=O)N=C21
- O2 (MNXM735438; chebi:15379), O2, charge 0, SMILES O=O
- terpendole B (MNXM1100801; metacycM:CPD-17195), C27H35NO3, charge 0, SMILES CC(C)(O)[C@@H]1CC2OC23C2CC[C@H]4CC5=C(NC6=C5C=CC=C6)[C@]4(C)[C@@]2(C)CC[C@@H]3O1
- formate (MNXM39; chebi:15740), CHO2, charge -1, SMILES [H]C(=O)[O-]
- Flavin (MNXM729101; seedM:cpd11630), C12H9N4O2*, charge 0, SMILES [*]N1C2=CC(C)=C(C)C=C2N=C2C(=O)NC(=O)N=C21
- H2O (WATER; mnx:WATER), H2O, charge 0, SMILES [H]O[H]

The same reaction in each source database:
- ModelSEED rxn46804: 3 O2 + 3 Reduced flavin + Terpendole E = 4 H2O + Formate + 4 H+ + 3 Flavin + terpendole B
